Organism: Thermoplasma acidophilum (strain ATCC 25905 / DSM 1728 / JCM 9062 / NBRC 15155 / AMRC-C165)

Sub-pathway: N-formimidoyl-L-glutamate from L-histidine
Step 1 of 3: Probable histidine ammonia-lyase, gene hutH (Ta0242), UniProt Q9HLI6, EC 4.3.1.3
  L-histidine = trans-urocanate + NH4(+) [RHEA:21232]
  Location: Cytoplasm
  Evidence for the pathway: by sequence model
Step 2 of 3: Probable urocanate hydratase, gene hutU (Ta0239), UniProt Q9HLI9, EC 4.2.1.49
  4-imidazolone-5-propanoate = trans-urocanate + H2O [RHEA:13101]
  Cofactors: NAD(+)
  Location: Cytoplasm
  Function: Catalyzes the conversion of urocanate to 4-imidazolone-5-propionate.
  Evidence for the pathway: by sequence model
Step 3 of 3: Imidazolonepropionase, gene hutI (Ta0238), UniProt Q9HLJ0, EC 3.5.2.7
  4-imidazolone-5-propanoate + H2O = N-formimidoyl-L-glutamate [RHEA:23660]
  Cofactors: Zn(2+), Fe(3+)
  Location: Cytoplasm
  Function: Catalyzes the hydrolytic cleavage of the carbon-nitrogen bond in imidazolone-5-propanoate to yield N-formimidoyl-L-glutamate. It is the third step in the universal histidine degradation pathway.
  Evidence for the pathway: by sequence model

Sub-pathway: L-glutamate from N-formimidoyl-L-glutamate (transferase route)
Step 1 of 1: Glutamate formimidoyltransferase, gene Ta1476, UniProt Q9HI69, EC 2.1.2.5, 6.3.3.2
  (6S)-5-formyl-5,6,7,8-tetrahydrofolate + L-glutamate = N-formyl-L-glutamate + (6S)-5,6,7,8-tetrahydrofolate + H(+) [RHEA:23240] PMID:20952389
  5-formimidoyltetrahydrofolate + L-glutamate = N-formimidoyl-L-glutamate + (6S)-5,6,7,8-tetrahydrofolate [RHEA:15097] PMID:20952389
  (6S)-5-formyl-5,6,7,8-tetrahydrofolate + ATP = (6R)-5,10-methenyltetrahydrofolate + ADP + phosphate [RHEA:10488] PMID:20952389
  Location: Cytoplasm
  Function: Catalyzes the transfer of the formyl group from N-formylglutamate to tetrahydrofolate (THF) to yield 5-formyltetrahydrofolate (5-CHO-THF) and glutamate (Glu). The triglutamate form of 5-CHO-THF (5-CHO-THF-Glu3) can also be used as substrate. It can also catalyze the transfer of the formimino group from N-formiminoglutamate to tetrahydrofolate (THF) to yield 5-formiminotetrahydrofolate (5-NH=CH-THF) and glutamate (Glu). It can replace YgfA to catalyze the irreversible ATP-dependent transformation of 5-CHO-THF to form 5,10-methenyltetrahydrofolate (5,10-CH=THF).

Pathway: L-histidine degradation into L-glutamate (amino-acid degradation) in Thermoplasma acidophilum (strain ATCC 25905 / DSM 1728 / JCM 9062 / NBRC 15155 / AMRC-C165).
